RHEA:48532: a ganglioside GQ1c (d18:1(4E)) + H2O = a ganglioside GT1c (d18:1(4E)) + N-acetylneuraminate

Left side:
- a ganglioside GQ1c (d18:1(4E)) [α-Neu5Ac-(2→3)-β-Gal-(1→3)-β-GalNAc-(1→4)-[α-Neu5Ac-(2→8)-α-Neu5Ac-(2→8)-α-Neu5Ac-(2→3)]-β-Gal-(1→4)-β-Glc-(1↔1')-Cer(4−)]: CHEBI:87791; formula C89H143N6O55R, charge -4; SMILES *C(=O)N[C@@H](CO[C@@H]1O[C@H](CO)[C@@H](O[C@@H]2O[C@H](CO)[C@H](O[C@@H]3O[C@H](CO)[C@H](O)[C@H](O[C@@H]4O[C@H](CO)[C@H](O)[C@H](O[C@]5(C(=O)[O-])C[C@H](O)[C@@H](NC(C)=O)[C@H]([C@H](O)[C@H](O)CO)O5)[C@H]4O)[C@H]3NC(C)=O)[C@H](O[C@]3(C(=O)[O-])C[C@H](O)[C@@H](NC(C)=O)[C@H]([C@H](O)[C@@H](CO)O[C@]4(C(=O)[O-])C[C@H](O)[C@@H](NC(C)=O)[C@H]([C@H](O)[C@@H](CO)O[C@]5(C(=O)[O-])C[C@H](O)[C@@H](NC(C)=O)[C@H]([C@H](O)[C@H](O)CO)O5)O4)O3)[C@H]2O)[C@H](O)[C@H]1O)[C@H](O)/C=C/CCCCCCCCCCCCC
- H2O [water]: CHEBI:15377; formula H2O, charge 0; SMILES O
Right side:
- a ganglioside GT1c (d18:1(4E)) [β-Gal-(1→3)-β-GalNAc-(1→4)-[α-Neu5Ac-(2→8)-α-Neu5Ac-(2→8)-α-Neu5Ac-(2→3)]-β-Gal-(1→4)-β-Glc-(1↔1')-Cer(3−)]: CHEBI:87789; formula C78H127N5O47R, charge -3; SMILES *C(=O)N[C@@H](CO[C@@H]1O[C@H](CO)[C@@H](O[C@@H]2O[C@H](CO)[C@H](O[C@@H]3O[C@H](CO)[C@H](O)[C@H](O[C@@H]4O[C@H](CO)[C@H](O)[C@H](O)[C@H]4O)[C@H]3NC(C)=O)[C@H](O[C@]3(C(=O)[O-])C[C@H](O)[C@@H](NC(C)=O)[C@H]([C@H](O)[C@@H](CO)O[C@]4(C(=O)[O-])C[C@H](O)[C@@H](NC(C)=O)[C@H]([C@H](O)[C@@H](CO)O[C@]5(C(=O)[O-])C[C@H](O)[C@@H](NC(C)=O)[C@H]([C@H](O)[C@H](O)CO)O5)O4)O3)[C@H]2O)[C@H](O)[C@H]1O)[C@H](O)/C=C/CCCCCCCCCCCCC
- N-acetylneuraminate: CHEBI:35418; formula C11H18NO9, charge -1; SMILES CC(=O)N[C@H]1[C@H]([C@H](O)[C@H](O)CO)OC(O)(C(=O)[O-])C[C@@H]1O
Reaction SMILES (left to right): *C(=O)N[C@@H](CO[C@@H]1O[C@H](CO)[C@@H](O[C@@H]2O[C@H](CO)[C@H](O[C@@H]3O[C@H](CO)[C@H](O)[C@H](O[C@@H]4O[C@H](CO)[C@H](O)[C@H](O[C@]5(C(=O)[O-])C[C@H](O)[C@@H](NC(C)=O)[C@]([H])([C@H](O)[C@H](O)CO)O5)[C@H]4O)[C@H]3NC(C)=O)[C@H](O[C@]3(C(=O)[O-])C[C@H](O)[C@@H](NC(C)=O)[C@]([H])([C@H](O)[C@@H](CO)O[C@]4(C(=O)[O-])C[C@H](O)[C@@H](NC(C)=O)[C@]([H])([C@H](O)[C@@H](CO)O[C@]5(C(=O)[O-])C[C@H](O)[C@@H](NC(C)=O)[C@]([H])([C@H](O)[C@H](O)CO)O5)O4)O3)[C@H]2O)[C@H](O)[C@H]1O)[C@H](O)/C=C/CCCCCCCCCCCCC.[H]O[H]>>*C(=O)N[C@@H](CO[C@@H]1O[C@H](CO)[C@@H](O[C@@H]2O[C@H](CO)[C@H](O[C@@H]3O[C@H](CO)[C@H](O)[C@H](O[C@@H]4O[C@H](CO)[C@H](O)[C@H](O)[C@H]4O)[C@H]3NC(C)=O)[C@H](O[C@]3(C(=O)[O-])C[C@H](O)[C@@H](NC(C)=O)[C@]([H])([C@H](O)[C@@H](CO)O[C@]4(C(=O)[O-])C[C@H](O)[C@@H](NC(C)=O)[C@]([H])([C@H](O)[C@@H](CO)O[C@]5(C(=O)[O-])C[C@H](O)[C@@H](NC(C)=O)[C@]([H])([C@H](O)[C@H](O)CO)O5)O4)O3)[C@H]2O)[C@H](O)[C@H]1O)[C@H](O)/C=C/CCCCCCCCCCCCC.[H][C@@]1([C@H](O)[C@H](O)CO)OC(O)(C(=O)[O-])C[C@H](O)[C@H]1NC(C)=O
Status: approved, chemically balanced.
Specific form of: a ganglioside GQ1c + H2O = a ganglioside GT1c + N-acetylneuraminate (RHEA:77439)

Literature: PMID:11432974
